Reaction: GDP-4-keto-6-L-deoxygalactose + NADPH + H+ <=> GDP-L-fucose + NADP+
KEGG reaction R07060

## Equation
GDP-4-keto-6-L-deoxygalactose + NADPH + H+ <=> GDP-L-fucose + NADP+

## Compounds
- NADPH (C00005, C21H30N7O17P3)
- NADP+ (C00006, C21H29N7O17P3)
- H+ (C00080, H)
- GDP-L-fucose (C00325, C16H25N5O15P2)
- GDP-4-keto-6-L-deoxygalactose (C14830, C16H23N5O15P2)

## Substrate-product pairs
- NADPH / NADP+ (RC00001)
- GDP-L-fucose / GDP-4-keto-6-L-deoxygalactose (RC00182)

## Enzymes
- GDP-L-fucose synthase (EC 1.1.1.271)

## Comment
- NADPH-dependent reduction by GDP-L-fucose synthase (see R05692), following after R07059
- Ref.: 1. J Bacteriol 180:998-1001 (1998)

## References
- Andrianopoulos K et al. Identification of the fucose synthetase gene in the colanic acid gene cluster of Escherichia coli K-12. J Bacteriol 180:998-1001 (1998) PMID:9473059
